apc (ZFIN:ZDB-GENE-031112-7)
Organism: Danio rerio
Type: Gene Ontology causal activity model

Annotated activities:
- apc has beta-catenin binding [GO_REF:0000024]
- apc has microtubule binding [GO_REF:0000024]
- apc acts causally upstream of or within endocardium development [PMID 14534590]
- apc acts causally upstream of or within fin morphogenesis [PMID 25519245]
- apc acts causally upstream of or within hepatocyte differentiation [PMID 19374549]
- apc acts causally upstream of or within regulation of retinoic acid biosynthetic process [PMID 20850014]
- apc acts causally upstream of or within skeletal system development [PMID 15358764]
- apc acts causally upstream of or within Wnt signaling pathway (part of somitogenesis) [PMID 19517013]
- apc acts causally upstream of or within pancreas development [PMID 18585699]
- apc acts causally upstream of or within heart jogging [PMID 19103803]
- apc acts causally upstream of or within epithelial cell differentiation [PMID 15358764]
- apc acts causally upstream of or within retinal ganglion cell axon guidance [PMID 19292673]
- apc acts causally upstream of or within Wnt signaling pathway [GO_REF:0000024]
- apc acts causally upstream of or within liver development [PMID 18585699]
- apc acts causally upstream of or within endocrine pancreas development [PMID 15358764]
- apc acts causally upstream of or within posterior lateral line neuromast primordium migration [PMID 19000839]
- apc acts causally upstream of or within retina development in camera-type eye [PMID 20850014]
- apc acts causally upstream of or within heart looping [PMID 19103803]
- apc acts causally upstream of or within midbrain-hindbrain boundary development [PMID 19397905]
- apc acts causally upstream of or within retinoic acid receptor signaling pathway [PMID 20850014]
- apc acts causally upstream of or within spindle organization [GO_REF:0000024]
- apc acts causally upstream of or within otic vesicle development [PMID 14534590]
- apc acts causally upstream of or within embryonic pectoral fin morphogenesis [PMID 15358764]
- apc acts causally upstream of or within digestive system development [PMID 14534590]
- apc acts causally upstream of or within superior colliculus development [PMID 19397905]
- apc acts causally upstream of or within negative regulation of canonical Wnt signaling pathway [PMID 19397905]
- apc acts causally upstream of or within embryonic heart tube development [PMID 15358764]
- apc acts causally upstream of or within negative regulation of canonical Wnt signaling pathway (part of heart development) [PMID 14534590]
- apc acts causally upstream of or within muscle cell development [PMID 19517013]
- apc acts causally upstream of or within eye photoreceptor cell differentiation [PMID 16938888]
- apc acts causally upstream of or within zona limitans intrathalamica formation [PMID 19397905]
- apc acts causally upstream of or within negative regulation of gene expression [PMID 20850014]
- apc acts causally upstream of or within endodermal digestive tract morphogenesis [PMID 19374549]
- apc acts causally upstream of or within heart valve development [PMID 19374549]
- apc acts causally upstream of or within digestive tract development [PMID 15967793]
- apc acts causally upstream of or within exocrine pancreas development [PMID 19374549]
- apc has protein kinase regulator activity [GO_REF:0000024]
Other statements:
- apc (located in centrosome) [GO_REF:0000024]
- apc (located in cytoplasm) [GO_REF:0000024]
- apc (located in growth cone) [GO_REF:0000024]
- apc (located in kinetochore) [GO_REF:0000024]
- apc (located in lateral plasma membrane) [GO_REF:0000024]
- apc (located in nucleus) [GO_REF:0000024]
- apc (part of beta-catenin destruction complex) [GO_REF:0000024]